4-methylgentisate (cpd33397) in ModelSEED biochemistry

formula C8H7O4, charge -1, mass 167.141; SMILES Cc1cc(O)c(C(=O)[O-])cc1O; InChIKey FZLOTQMQISYYEK-UHFFFAOYSA-M

MetaCyc CPD-18272

Formed in:
- NADH + O2 + H+ + 3-hydroxy-4-methyl-benzoate => H2O + NAD + 4-methylgentisate (rxn41252, EC 1.14.13.24)
Consumed in:
- O2 + 4-methylgentisate => H+ + (2E)-3-methyl-4,6-dioxohept-2-enedioate (rxn45505)